MNXR165274: reaction in the MetaNetX namespace

Reaction: UDP + H(+) + tomatine = beta1-tomatine + UDP-alpha-D-xylose
Mass and charge balanced.
Compounds:
- UDP (MNXM1102128; chebi:58223), C9H11N2O12P2, charge -3, SMILES O=C1C=CN([C@@H]2O[C@H](COP(=O)([O-])OP(=O)([O-])[O-])[C@@H](O)[C@H]2O)C(=O)N1
- H(+) (MNXM1; mnx:PROTON), H, charge 1, SMILES [H+]
- tomatine (MNXM740953; chebi:9630), C50H83NO21, charge 0, SMILES C[C@H]1CC[C@]2(NC1)O[C@H]1C[C@H]3[C@@H]4CC[C@H]5C[C@@H](O[C@@H]6O[C@H](CO)[C@H](O[C@@H]7O[C@H](CO)[C@@H](O)[C@H](O[C@@H]8OC[C@@H](O)[C@H](O)[C@H]8O)[C@H]7O[C@@H]7O[C@H](CO)[C@@H](O)[C@H](O)[C@H]7O)[C@H](O)[C@H]6O)CC[C@]5(C)[C@H]4CC[C@]3(C)[C@H]1[C@@H]2C
- beta1-tomatine (MNXM119757; metacycM:CPD-18639), C45H75NO17, charge 0, SMILES C[C@H]1CC[C@]2(NC1)O[C@H]1C[C@H]3[C@@H]4CC[C@H]5C[C@@H](O[C@@H]6O[C@H](CO)[C@H](O[C@@H]7O[C@H](CO)[C@@H](O)[C@H](O)[C@H]7O[C@@H]7O[C@H](CO)[C@@H](O)[C@H](O)[C@H]7O)[C@H](O)[C@H]6O)CC[C@]5(C)[C@H]4CC[C@]3(C)[C@H]1[C@@H]2C
- UDP-alpha-D-xylose (MNXM1363954; chebi:57632), C14H20N2O16P2, charge -2, SMILES O=C1C=CN([C@@H]2O[C@H](COP(=O)([O-])OP(=O)([O-])O[C@H]3OC[C@@H](O)[C@H](O)[C@H]3O)[C@@H](O)[C@H]2O)C(=O)N1
EC numbers: 2.4.2

The same reaction in each source database:
- MetaCyc RXN18C3-12: beta1-tomatine + UDP-alpha-D-xylose => alpha-tomatine + UDP + H+
